NAD phosphorylation and dephosphorylation

Organism: Mycoplasma genitalium G37
Source: MgenCyc 16.0

Identifier: NADPHOS_DEPHOS_PWY
Pathway class: Pathway
